CSNK1G3 (casein kinase 1, gamma 3)
Signalling relations curated in SPIKE. Organism: Homo sapiens.

Member of: CK1 (family); CSNK1 (family)
Interacts with: NSF (IP) [PMID 20562859]